Organism: Homo sapiens

Regulation collected from pathway and interaction resources:
Binding partners, no direction known: GNB5 [HINT, HPRD, Lit-BM-17; PMID 12606627, 9789084, 10339615, 9315921]

Intercellular roles and location: intracellular, receptor

Target: RGS11
Identifier: O94810
Protein name: Regulator of G protein signaling 11